Candidate Homo sapiens genes, from OCR of the figure and alias matching: STAT3, IGF1, IGF2, IGF1R, GRB2, RHEB, INSR, TSC2, TSC1, PTEN, PDK1, MST1, LATS1, LATS2, RHO, GAS6, ABL2, AXL

Caption: Activation of the IGF/PI3K/mTOR and AXL/YAP/TAZ pathways in PBC.
Paper: Targeting the IGF/PI3K/mTOR pathway and AXL/YAP1/TAZ pathways in primary bone cancer. Danh D. Truong, et al. J Bone Oncol. 2022 Apr;33:100419. PMC8892134, F1
Pathway figure: Targeting the IGF/PI3K/mTOR pathway and AXL/YAP1/TAZ pathways in primary bone cancer
